Possible Homo sapiens genes, matched automatically to the figure's text: MAPK1, MAPK3, MAPK11, MAPK12, MAPK13, MAPK14, MAPK8, MAPK9, MAPK10, CRK, AIMP2, GRAP2, AHSA1, POLDIP2, RUNX2, RBM3, BGLAP, ASRGL1, ASZ1, EPHB2, IL6, VEGFA, VEGFB, VEGFC, VEGFD, PGF, TNFSF11

Caption: Changes in skeletal cells caused by cold environment. Exposure to the cold environment causes spindle-like and fibroblast-like changes in BMSCs and reduces their proliferation. However, the cold environment also promotes osteogenic differentiation of BMSCs through the p38 MAPK pathway. Runx2 is significantly inhibited in the cold. Low temperature exposure leads to perturbation of the NHOst cytoskeleton and affects the mitochondrial activity of NHOst. This may be related to the fact that the cold shock protein RBM3 is increased during hypothermia. Overexpression of RBM3 increases the expression of osteogenic genes, such as Runx2 and OCN, and promotes the phosphorylation of extracellular signal-regulated kinase (ERK) and p38, promoting OB production. In addition, cold stimulation affects OBs by promoting the production of BAT, which upregulates the levels of ALP, OCN, leptin, and Runx2 and promotes osteogenic differentiation. Osteocytes are highly differentiated cells derived from OBs. Exposure to cold leads to apoptosis of OBs, and dead OBs exhibit higher RANKL expression in neighbouring cells. Cold decreases E11/podoplanin, resulting in altered dendritic differentiation of osteoblasts in the skeletal system of rats. Exposure to a cold environment increases microvascular permeability and VEGF levels, leading to plasma leakage of large proteins and endothelial damage. In patients with osteonecrosis, a decrease in ECs due to the cold environment leads to a decrease in blood supply and death of OCs. OC surface, OC number, and percentage of eroded surface are significantly increased in the cold environment. Cold stress promotes free radical production in fresh bone marrow cells, which enhances RANKL expression and contributes to OC formation. In addition, BAT secretes the cytokine IL-6, which indirectly promotes the formation of OCs and bone resorption by promoting RANKL expression
Paper: Bone Modelling and Remodelling in Cold Environment. Leyi Xue, et al. Biomolecules. 2025 Apr;15(4). PMC12025219, F4
Pathway figure: Changes in skeletal cells caused by cold environment
